DLC1 (deleted in liver cancer 1)
Signalling relations curated in SPIKE. Organism: Homo sapiens.

Member of: RhoGAPs (family)
Downstream: DLC1 inhibits (-) BCL2L11 by physical interaction [Cory S 2002, PMID 12209154] [Puthalakath 2001, PMID 11546872]
Interacts with: DYNC1I2 (IP) [PMID 17353931]; EPB41 (IP) [PMID 17353931]; BCL2L11 [PMID 11483992]; DNAJB9 (Y2H) [PMID 16169070]; EEF1A1 (Y2H) [PMID 16169070]; RGS2 (Y2H) [PMID 16169070]; RBL1 (IP) [PMID 17353931]; HLA-B (IP) [PMID 17353931]; PHLDA3 (IP) [PMID 17353931]; DLC1 (Y2H) [PMID 16169070]; DLC1 (Y2H) [PMID 16169070]; RACK1 (IP) [PMID 18420585]; STARD13 (IP) [PMID 17353931]; TNS3 [PMID 19732724]; CHD5 (IP) [PMID 17353931]; PABPC1 (IP) [PMID 17353931]; SNCG (IP) [PMID 17353931]; BCAS1 (IP) [PMID 17353931]